MNXR99331: Beta oxidation of long chain fatty acid

Reaction: octanoyl-CoA (MNXM1093479) + 5 NADH (MNXM10) + 5 acetyl-CoA (MNXM1104266) + 5 H(+) (MNXM1) + H2O2 (MNXM732620) = (6Z,9Z,12Z,15Z)-octadecatetraenoyl-CoA (MNXM1103967) + 5 CoA (MNXM727276) + O2 (MNXM735438) + 5 NAD(+) (MNXM8) + 5 H2O (WATER)
Mass and charge balanced.

The same reaction in each source database:
- BiGG FAOXC18480x (Beta oxidation of long chain fatty acid): 5 Acetyl-CoA + Hydrogen peroxide + 5 H+ + 5 Nicotinamide adenine dinucleotide - reduced + Octanoyl-CoA (n-C8:0CoA) = 5 Coenzyme A + 5 H2O H2O + 5 Nicotinamide adenine dinucleotide + O2 O2 + Stearidonyl coenzyme A
- VMH FAOXC18480x: 5 Nicotinamide adenine dinucleotide + 5 Coenzyme A + O2 + 5 Water + stearidonyl coenzyme A => 5 h + 5 Nicotinamide adenine dinucleotide - reduced + 5 Acetyl-CoA + Octanoyl-CoA (n-C8:0CoA) + Hydrogen peroxide
